Urate degradation in Bacillus sp. (strain TB-90)

Class: Purine metabolism

Sub-pathway: (S)-allantoin from urate
Step 1 of 3: Uric acid degradation bifunctional protein, gene uao, UniProt Q45697, EC 4.1.1.97, 1.7.3.3
  5-hydroxy-2-oxo-4-ureido-2,5-dihydro-1H-imidazole-5-carboxylate + H(+) = (S)-allantoin + CO2 [RHEA:26301]
  urate + O2 + H2O = 5-hydroxyisourate + H2O2 [RHEA:21368]
Step 3 of 3: Uric acid degradation bifunctional protein, gene uao, UniProt Q45697, EC 4.1.1.97, 1.7.3.3
  5-hydroxy-2-oxo-4-ureido-2,5-dihydro-1H-imidazole-5-carboxylate + H(+) = (S)-allantoin + CO2 [RHEA:26301]
  urate + O2 + H2O = 5-hydroxyisourate + H2O2 [RHEA:21368]
